POM152 (SGD:S000004736)
Organism: Saccharomyces cerevisiae S288C
Type: Gene Ontology causal activity model

Annotated activities:
- POM152 acts in protein import into nucleus [PMID 7559775]
- POM152 acts in spindle pole body duplication [PMID 20713690]
- POM152 acts in nuclear pore organization [PMID 19414609]
- POM152 has protein-membrane adaptor activity [PMID 7559775]
- POM152 has structural constituent of nuclear pore [PMID 16682526]
Other statements:
- POM152 (located in cell periphery) [PMID 26928762]
- POM152 (located in mitochondrion) [PMID 16823961]
- POM152 (located in nuclear envelope lumen) [PMID 9988776]
- POM152 (located in nuclear periphery) [PMID 26928762]
- POM152 (part of nuclear pore transmembrane ring) [PMID 7559775]
- POM152 (part of nuclear pore) [PMID 8138573]